polysaccharide biosynthesis protein PelF
KEGG ortholog K21011
Symbol: pelF

Pathways
- Biofilm formation - Pseudomonas aeruginosa (map02025)

Functional classification
- KEGG Orthology (KO) > Brite Hierarchies > Protein families: metabolism > Glycosyltransferases
- Glycosyltransferases > Polysaccharide > Bacterial polysaccharide (excluding LPS)

Genes in model organisms
- Pseudomonas aeruginosa PAO1: pelF

Cross-references
- COG: COG0438
- CAZy: GT4

References
- Friedman L and Kolter R. Genes involved in matrix formation in Pseudomonas aeruginosa PA14 biofilms. Mol Microbiol 51:675-90 (2004) doi:10.1046/j.1365-2958.2003.03877.x
